The DUF2339 (DUF2339) Family (TC 9.B.110)
=========================================

Transporter Classification Database family. Class 9: Incompletely Characterized Transport Systems; subclass 9.B: Putative transport proteins. 5 transport systems.

9.B.110.1.1  DUF2339 domain-containing proteinof 1141 aas and 31 TMSs. May be related to the protein with TC# 9.B.14.1.10.
  Example: DUF2339 protein of Burkholderia ambifaria
  Protein: WP_105789047.1 - DUF2339 domain-containing protein - Burkholderia ambifaria - 31 TMS

9.B.110.1.2  DUF2339 domain-containing protein of 596 aas and 18 TMSs.
  Example: DUF2339 protein of Thermosynechococcus sp. NK55a
  Protein: WP_024123891.1 - DUF2339 domain-containing protein - Thermosynechococcus sp. NK55a - 18 TMS

9.B.110.1.3  Uncharacterized protein of 574 aas and 18 TMSs.
  Example: UP of Nanohaloarchaea archaeon
  Protein: PSG98608.1 - hypothetical protein BRC29_00590 - Nanohaloarchaea archaeon SW_7_43_1 - 18 TMS

9.B.110.2.1  Hypothetical protein, SMc02633 (968 aas with 27 putative TMSs in a 1+2+6+6+6+6 arrangement; 6TMS repeat units could be in a 3+3 arrangement)
  Example: HP of Sinorhizobium meliloti (F7X0P7) [Bacteria]
  Protein: F7X0P7 - Putative uncharacterized protein - Sinorhizobium meliloti (strain SM11) - 27 TMS
  PMIDs: 21396969
  Pfam: PF10101

9.B.110.2.2  DUF2339 domain-containing proteinof 574 aas and 18 TMSs.
  Example: DUF2339 protein of Nocardia brasiliensis
  Protein: WP_042258648.1 - DUF2339 domain-containing protein - Nocardia brasiliensis - 18 TMS